# IL2 to IL2R signaling
KEGG network element N01268, Homo sapiens
Type: Reference

[Definition]
IL2 -> (IL2RA+IL2RB+IL2RG,IL2RB+IL2RG)

[Steps]
Step 1: IL2 activates (IL2RA+IL2RB+IL2RG,IL2RB+IL2RG).

[Genes]
- IL2; interleukin 2 (GeneID 3558)
- IL2RA; interleukin 2 receptor subunit alpha (GeneID 3559)
- IL2RB; interleukin 2 receptor subunit beta (GeneID 3560)
- IL2RG; interleukin 2 receptor subunit gamma (GeneID 3561)

[Network maps]
- Cytokine-cytokine receptor interaction (viruses) (nt06150)

[Pathways]
- Cytokine-cytokine receptor interaction (hsa04060)

[References]
- Akdis M et al. Interleukins (from IL-1 to IL-38), interferons, transforming growth factor beta, and TNF-alpha: Receptors, functions, and roles in diseases. J Allergy Clin Immunol 138:984-1010 (2016) doi:10.1016/j.jaci.2016.06.033
